MNXR105642: Y+LAT2 Utilized transport

Reaction: Na(+) (MNXM27) [side 1] + L-glutamine (MNXM37) [side 1] + L-phenylalanine (MNXM741664) [side 2] = Na(+) (MNXM27) [side 2] + L-glutamine (MNXM37) [side 2] + L-phenylalanine (MNXM741664) [side 1]
Mass and charge balanced. Transport between compartments.
Compounds:
- Na(+) (MNXM27; chebi:29101), Na, charge 1, SMILES [Na+]
- L-glutamine (MNXM37; chebi:58359), C5H10N2O3, charge 0, SMILES NC(=O)CC[C@H]([NH3+])C(=O)[O-]
- L-phenylalanine (MNXM741664; chebi:58095), C9H11NO2, charge 0, SMILES [NH3+][C@@H](CC1=CC=CC=C1)C(=O)[O-]

The same reaction in each source database:
- BiGG r1707 (Y+LAT2 Utilized transport): L-Glutamine [cytosol] + Sodium [cytosol] + L-Phenylalanine [extracellular] = L-Phenylalanine [cytosol] + L-Glutamine [extracellular] + Sodium [extracellular]
- VMH r1707: Sodium [extracellular] + L-glutamine [extracellular] + L-phenylalanine [cytosol] => Sodium [cytosol] + L-glutamine [cytosol] + L-phenylalanine [extracellular]
